Reaction: 1,2-Diacyl-sn-glycerol(18:2(9Z,12Z)/16:0) + 1D-myo-inositol 1,4,5-trisphosphate = 1-Phosphatidyl-1D-myo-inositol 4,5-bisphosphate(18:2(9Z,12Z)/16:0) + H2O
Not balanced or not checked.
Compounds:
- 1,2-Diacyl-sn-glycerol(18:2(9Z,12Z)/16:0) (MNXM1091552; biggM:12dgr182n6160)
- 1D-myo-inositol 1,4,5-trisphosphate (MNXM1103971; chebi:203600), C6H9O15P3, charge -6, SMILES O=P([O-])([O-])O[C@@H]1[C@H](O)[C@H](O)[C@@H](OP(=O)([O-])[O-])[C@H](OP(=O)([O-])[O-])[C@H]1O
- 1-Phosphatidyl-1D-myo-inositol 4,5-bisphosphate(18:2(9Z,12Z)/16:0) (MNXM1093655; biggM:pail45p182n6160)
- H2O (WATER; mnx:WATER), H2O, charge 0, SMILES [H]O[H]

The same reaction in each source database:
- BiGG: H+ + 1D myo Inositol 1 4 5 trisphosphate C6H9O15P3 + 1,2-Diacyl-sn-glycerol(18:2(9Z,12Z)/16:0) = H2O H2O + 1-Phosphatidyl-1D-myo-inositol 4,5-bisphosphate(18:2(9Z,12Z)/16:0)

Names: Phosphatidylinositol specific phospholipase C (18:2(9Z,12Z)/16:0)

Source identifiers: BiGG PIPLC_LNA_PALM_c
MetaNetX MNXR160828
